Organism: Homo sapiens
Source: UniProt tissue, tissue

Members (5):
MMP19, NLGN1, NLGN2, NLGN3, NRXN3

Category: Blood vessel walls